Curated chemical-gene interactions, Comparative Toxicogenomics Database
Organism: Homo sapiens

The compound results in decreased activity of protein:
- SLC9A1 (PMID 19302589)

Compound: 3-methylsulfonyl-4-piperidinobenzoyl guanidine (MeSH C074107)
